# cytochrome aa3-type oxidase subunit SoxD
KEGG ortholog K24007
Symbol: soxD

## Pathways
- Oxidative phosphorylation (map00190)
- Metabolic pathways (map01100)
